Indole glucosinolate O-methyltransferase

Organism: Arabidopsis thaliana

Reactions catalysed:
4-hydroxy-3-indolylmethyl-glucosinolate + S-Adenosylmethionine => 4-methoxy-3-indolylmethyl-glucosinolate + Hydrogen Ion + S-Adenosylhomocysteine

Subunits:
Indole glucosinolate O-methyltransferase 1 (IGMT1, UniProt Q9LPU5), EC 2.1.1.-. Involved in indole glucosinolate biosynthesis. Catalyzes methoxylation reactions of the glucosinolate indole ring. Converts the hydroxy intermediates 4-hydroxy-indol-3-yl-methylglucosinolate (4OH-I3M) and 1-hydroxy-indol-3-yl-methylglucosinolate (1OH-I3M) to 4-methoxy-indol-3-yl-methylglucosinolate (4MO-I3M) and 1-methoxy-indol-3-yl-methylglucosinolate (1MO-I3M), respectively.
Indole glucosinolate O-methyltransferase 2 (IGMT2, UniProt Q9LPU7), EC 2.1.1.-. Involved in indole glucosinolate biosynthesis. Catalyzes methoxylation reactions of the glucosinolate indole ring. Converts the hydroxy intermediates 4-hydroxy-indol-3-yl-methylglucosinolate (4OH-I3M) and 1-hydroxy-indol-3-yl-methylglucosinolate (1OH-I3M) to 4-methoxy-indol-3-yl-methylglucosinolate (4MO-I3M) and 1-methoxy-indol-3-yl-methylglucosinolate (1MO-I3M), respectively.